ETH 615
Mus musculus, Comparative Toxicogenomics Database, MeSH C069967

Effects on cell and tissue processes:
- ETH 615 inhibits the reaction [Oxazolone results in increased positive regulation of cellular extravasation], in Ear, Skin (PMID 8273557)
- ETH 615 inhibits the reaction [Phorbol Esters results in increased positive regulation of cellular extravasation], in Ear, Skin (PMID 8273557)
